FUB1 (SGD:S000000672)
Organism: Saccharomyces cerevisiae S288C
Type: Gene Ontology causal activity model

Annotated activities:
- FUB1 has no recorded biological process [no data found: GO_REF:0000015]
- FUB1 has proteasome binding [direct assay: PMID 22362029]
Other statements:
- FUB1 has no recorded location [no data found: GO_REF:0000015]